Regulon: UxuR2 regulon
Species: Bordetella petrii DSM 12804
Database: RegPrecise 3
Biological process: Glucuronate utilization; Galacturonate utilization
Regulator family: GntR/Others
Regulator locus tag: Bpet2346, Bpet3949
Regulog: UxuR2 - Alcaligenaceae
Regulator type: Transcription factor
Size: 20 genes in 4 operons
Method: comparative genomics reconstruction; positions are relative to the first gene's start codon

Regulated operons:
Operon dgkA
  Site: AAAGTGGCCTTACCACTTT at -151 (score 5.1)
  dgkA (Bpet3950): Diacylglycerol kinase (EC 2.7.1.107)
Operon Bpet2347
  Site: CTAGTGGTCAGGCCACTGA at -138 (score 4.7)
  Bpet2347: probable short-chain dehydrogenase
Operon uxuR2-2-gutB/tdh-dctP-dctM-dctQ-fabG-mhpD-uxaA-COG4948-uxuA
  Site: AAAGTGGTAAGGCCACTTT at -40 (score 5.1)
  uxuR2-2 (Bpet3949): Predicted transcriptional regulator for glucuronate/galacturonate utilization, GntR family
  gutB/tdh (Bpet3948): L-idonate 5-dehydrogenase
  dctP (Bpet3947): TRAP C4-dicarboxylate-transporter, periplasmic binding protein
  dctM (Bpet3946): TRAP C4-dicarboxylate transporter, small permease component
  dctQ (Bpet3945): TRAP C4-dicarboxylate transporter, large permease component
  fabG (Bpet3944): oxidoreductase
  mhpD (Bpet3943): 2-hydroxyhepta-2,4-diene-1, 7-dioateisomerase / 5-carboxymethyl-2-oxo-hex-3-ene-1, 7-dioatedecarboxylase
  uxaA (Bpet3942): Altronate/galactarate dehydratase
  COG4948 (Bpet3941): Mandelate racemase/muconate lactonizing enzyme
  uxuA (Bpet3940): Altronate dehydrogenase
Operon uxuR2-dctP-dctM-dctQ-citE-ilvG-amaB-aldH
  Site: TCAGTGGCCTGACCACTAG at -40 (score 4.7)
  uxuR2 (Bpet2346): Predicted transcriptional regulator for glucuronate/galacturonate utilization, GntR family
  dctP (Bpet2345): TRAP-type C4-dicarboxylate transport system, periplasmic component
  dctM (Bpet2344): TRAP C4-dicarboxylate transport system, small permease component
  dctQ (Bpet2343): TRAP C4-dicarboxylate transport system, large permease component
  citE (Bpet2342): Citrate lyase beta chain (EC 4.1.3.6)
  ilvG (Bpet2341): COG0028: Thiamine pyrophosphate-requiring enzymes/acetolactate synthase large subunit
  amaB (Bpet2340): N-carbamoyl-L-amino acid amidohydrolase
  aldH (Bpet2339): Aldehyde dehydrogenase (EC 1.2.1.3)
